Methylnitrosourea
Danio rerio, Comparative Toxicogenomics Database, MeSH D008770

Methylnitrosourea results in increased expression of mRNA:
- casp2, casp3a, fas, tnfa (PMID 32054343)

Methylnitrosourea results in decreased expression of mRNA:
- baxa, ifng1 (PMID 32054343)

Interactions in context:
- [Methylnitrosourea co-treated with 9,10-Dimethyl-1,2-benzanthracene] results in decreased expression of BAXA mRNA (PMID 32054343)
- 9,10-Dimethyl-1,2-benzanthracene inhibits the reaction [Methylnitrosourea results in increased expression of CASP2 mRNA] (PMID 32054343)
- Methylnitrosourea inhibits the reaction [9,10-Dimethyl-1,2-benzanthracene results in increased expression of CASP2 mRNA] (PMID 32054343)
- 9,10-Dimethyl-1,2-benzanthracene inhibits the reaction [Methylnitrosourea results in increased expression of CASP3A mRNA] (PMID 32054343)
- Methylnitrosourea inhibits the reaction [9,10-Dimethyl-1,2-benzanthracene results in increased expression of CASP3A mRNA] (PMID 32054343)
- 9,10-Dimethyl-1,2-benzanthracene inhibits the reaction [Methylnitrosourea results in increased expression of FAS mRNA] (PMID 32054343)
- Methylnitrosourea inhibits the reaction [9,10-Dimethyl-1,2-benzanthracene results in increased expression of FAS mRNA] (PMID 32054343)
- 9,10-Dimethyl-1,2-benzanthracene promotes the reaction [Methylnitrosourea results in decreased expression of IFNG1 mRNA] (PMID 32054343)
- Methylnitrosourea promotes the reaction [9,10-Dimethyl-1,2-benzanthracene results in decreased expression of IFNG1 mRNA] (PMID 32054343)
- MSH6 gene mutant form results in decreased susceptibility to Methylnitrosourea (PMID 18522974)
- 9,10-Dimethyl-1,2-benzanthracene promotes the reaction [Methylnitrosourea results in increased expression of TNFA mRNA] (PMID 32054343)
- [Methylnitrosourea co-treated with 9,10-Dimethyl-1,2-benzanthracene] results in increased expression of TP53 mRNA (PMID 32054343)

Effects on cell and tissue processes:
- [9,10-Dimethyl-1,2-benzanthracene co-treated with Methylnitrosourea] affects bone development, in Embryo, Nonmammalian, Bone and Bones (PMID 32054343)
- Methylnitrosourea affects bone development, in Embryo, Nonmammalian, Bone and Bones (PMID 32054343)
- [Methylnitrosourea co-treated with 9,10-Dimethyl-1,2-benzanthracene] results in decreased glutathione transferase activity, in Embryo, Nonmammalian (PMID 32054343)
- [9,10-Dimethyl-1,2-benzanthracene co-treated with Methylnitrosourea] results in decreased lipid oxidation, in Embryo, Nonmammalian (PMID 32054343)
- 9,10-Dimethyl-1,2-benzanthracene inhibits the reaction [Methylnitrosourea results in increased lipid oxidation], in Embryo, Nonmammalian (PMID 32054343)
- Methylnitrosourea results in increased lipid oxidation, in Embryo, Nonmammalian (PMID 32054343)
- 9,10-Dimethyl-1,2-benzanthracene inhibits the reaction [[Methylnitrosourea affects nitric oxide metabolic process] which results in increased abundance of Nitric Oxide], in Embryo, Nonmammalian (PMID 32054343)
- Methylnitrosourea affects nitric oxide metabolic process, in Embryo, Nonmammalian (PMID 32054343)
- [Methylnitrosourea affects nitric oxide metabolic process] which results in increased abundance of Nitric Oxide, in Embryo, Nonmammalian (PMID 32054343)
- 9,10-Dimethyl-1,2-benzanthracene inhibits the reaction [Methylnitrosourea results in increased superoxide dismutase activity], in Embryo, Nonmammalian (PMID 32054343)
- Methylnitrosourea results in increased superoxide dismutase activity, in Embryo, Nonmammalian (PMID 32054343)
